A lipid-related gene of Mus musculus (LIPID MAPS Proteome Database).

Catalytic Activity: Phosphatidylcholine + H(2)O = 1- acylglycerophosphocholine + a carboxylate.
Cofactor: Note=Binds 1 calcium ion per subunit. ;
Similarity: Belongs to the phospholipase A2 family.
Subcellular Location: Secreted .
GO function: calcium ion binding (IEA); phospholipase A2 activity (IEA)
GO process: lipid catabolic process (IEA); phospholipid metabolic process (IEA)
GO component: extracellular region (IEA)
Domains: Phospholipase A2; Phospholipase A2 domain; Phospholipase A2, active site

This is Pla2g2e, phospholipase A2, group IIE (Mus musculus).